Curated chemical-gene interactions, Comparative Toxicogenomics Database
Organism: Mus musculus

The compound results in increased secretion of protein:
- Tnf (PMID 15220653)

Compound: corticosteroid methanetriol mixture (MeSH C011244)
